A lipid-related gene of Saccharomyces cerevisiae S288c (LIPID MAPS Proteome Database).

EC Number: 1.1.1.42
Catalytic Activity: Isocitrate + NADP(+) = 2-oxoglutarate + CO(2) + NADPH.
Cofactor: Name=Mg(2+); Xref=ChEBI:CHEBI:18420; Evidence={ECO:0000250}; Name=Mn(2+); Xref=ChEBI:CHEBI:29035; Evidence={ECO:0000250}; Note=Binds 1 Mg(2+) or Mn(2+) ion per subunit. {ECO:0000250};
Cofactor: Name=Mg(2+); Xref=ChEBI:CHEBI:18420; Evidence= ; Name=Mn(2+); Xref=ChEBI:CHEBI:29035; Evidence= ; Note=Binds 1 Mg(2+) or Mn(2+) ion per subunit. ;
Function: May function in the production of NADPH for fatty acid and sterol synthesis.
Similarity: Belongs to the isocitrate and isopropylmalate dehydrogenases family
Similarity: Belongs to the isocitrate and isopropylmalate dehydrogenases family. {ECO:0000305}.
KEGG pathways: 2-Oxocarboxylic acid metabolism; Biosynthesis of amino acids; Biosynthesis of secondary metabolites; Carbon metabolism; Citrate cycle, first carbon oxidation, oxaloacetate => 2-oxoglutarate; Citrate cycle (TCA cycle); Citrate cycle (TCA cycle, Krebs cycle); Glutathione metabolism; Metabolic pathways; Peroxisome
Reactome pathways: Abnormal conversion of 2-oxoglutarate to 2-hydroxyglutarate; Citric acid cycle (TCA cycle); Disease; Metabolism; Metabolism of lipids and lipoproteins; NADPH regeneration; Peroxisomal lipid metabolism; Pyruvate metabolism and Citric Acid (TCA) cycle; The citric acid (TCA) cycle and respiratory electron transport
GO function: isocitrate dehydrogenase (NADP+) activity (IDA); magnesium ion binding (IEA); NAD binding (IEA)
GO process: fatty acid beta-oxidation (IMP); glyoxylate cycle (IEA); isocitrate metabolic process (IEA); NADPH regeneration (TAS); tricarboxylic acid cycle (IEA)
GO component: cytoplasm (IDA); peroxisome (IDA)
Domains: Isocitrate/isopropylmalate dehydrogenase, conserved site; Isocitrate_DH_NADP; Isopropylmalate dehydrogenase-like domain

This is IDP3, isocitrate dehydrogenase (NADP(+)) IDP3 (Saccharomyces cerevisiae S288c).